A compound

Properties
Formula: C12H18N2O
Exact mass: 206.1419
Mol weight: 206.28

Classification
Pesticides > Pesticides > Herbicides > Phenylurea herbicides

Name of this compound: Isoproturon
KEGG compound C11005

Cross-references
CAS: 34123-59-6
PubChem: 13188
NIKKAJI: J60.490I
